Organism: Homo sapiens
Source: miRTarBase
Content: experimentally tested microRNA to target interactions; genes are those of the organism named

Weak evidence from HITS-CLIP, PMID 19536157 (5):
DYRK3 INF2 TM4SF18 TRIP13 WDFY1

Weak evidence from HITS-CLIP, PMID 23313552 (2):
- SDHD (succinate dehydrogenase complex subunit D)
- ZNF33A (zinc finger protein 33A)

Weak evidence from HITS-CLIP, PMID 23824327 (4):
COL1A1, ELFN1, HIF1AN, ZNF284

Weak evidence from HITS-CLIP, PMID 24906430 (1):
UBN2

Weak evidence from PAR-CLIP, PMID 21572407 (1):
SKI

Weak evidence from PAR-CLIP, PMID 22012620 (2):
PPP6R1, SLC1A4

Weak evidence from PAR-CLIP, PMID 22100165 (1):
- LRWD1 (leucine rich repeats and WD repeat domain containing 1)

Weak evidence from PAR-CLIP, PMID 22291592 (2):
MSANTD3, RPP25L

Weak evidence from PAR-CLIP, PMID 23446348 (2):
PALM2AKAP2, SBNO1

Weak evidence from PAR-CLIP, PMID 23592263 (5):
- BUB3 (BUB3 mitotic checkpoint protein)
- ECSIT (ECSIT signaling integrator)
- IGF1R (insulin like growth factor 1 receptor)
- PEX10 (peroxisomal biogenesis factor 10)
- TXNIP (thioredoxin interacting protein)

Weak evidence from PAR-CLIP, PMID 26701625 (5):
GALNT10, LUZP1, MAFK, PIAS4, WDR45B

microRNA: hsa-miR-4800-5p
